Organism: Escherichia coli K-12
Assembly: Heterodimer

Components:
- magnesium(2+) (CHEBI:18420), 1 copy
- cheA (Chemotaxis protein CheA, UniProt P07363), 1 copy
- cheY (Chemotaxis protein CheY, UniProt P0AE67), 1 copy

EC: 2.7.13.3
PDB structures: 1a0o, 1eay, 1ffg, 1ffs, 1ffw, 2lp4
Evidence: physical interaction evidence used in manual assertion (ECO:0000353)
References: PMID 9437425, PMID 22494339

Complex: Chemotaxis phosphorelay complex CheA-CheY
Complex Portal accession: CPX-1077

Plays a role in chemotaxis, the movement toward or away from chemicals. The complex is formed to activate cheY protein that then induces the change of the flagellar rotors from counterclocwise to clockwise rotation. cheA interacts with transmembrane chemoreceptors to generate stimulus signals via autophosphorylion of cheA which then serves as a phosphodonor for cheY. The P-cheY generated by this interaction binds to fliM (P06974), the switch component of the flagellar motor.

Gene Ontology: protein histidine kinase activity (GO:0004673); phosphorelay signal transduction system (GO:0000160); regulation of chemotaxis (GO:0050920); cytoplasm (GO:0005737); bacterial-type flagellum-dependent swimming motility (GO:0071977)